Pentose phosphate pathway in Brucella anthropi (strain ATCC 49188 / DSM 6882 / CCUG 24695 / JCM 21032 / LMG 3331 / NBRC 15819 / NCTC 12168 / Alc 37) (Ochrobactrum anthropi)

Class: Carbohydrate degradation

Sub-pathway: D-glyceraldehyde 3-phosphate and beta-D-fructose 6-phosphate from D-ribose 5-phosphate and D-xylulose 5-phosphate (non-oxidative stage)
Step 2 of 3: Transaldolase, gene tal (Oant_1099), UniProt A6WXW5, EC 2.2.1.2
  D-sedoheptulose 7-phosphate + D-glyceraldehyde 3-phosphate = D-erythrose 4-phosphate + beta-D-fructose 6-phosphate [RHEA:17053]
  Location: Cytoplasm
  Function: Transaldolase involved in the non-oxidative phase in the pentose phosphate pathway. Catalyzes the reversible conversion of sedoheptulose-7-phosphate and D-glyceraldehyde 3-phosphate into erythrose-4-phosphate and beta-D-fructose 6-phosphate. Transaldolase is important for the balance of metabolites in the pentose-phosphate pathway.
  Evidence for the pathway: by sequence model
